an alpha-L-Fuc-(1->2)-beta-D-Gal-(1->3)-beta-D-GlcNAc derivative + UDP-N-acetyl-alpha-D-galactosamine = an alpha-D-GalNAc-(1->3)-[alpha-L-Fuc-(1->2)]-beta-D-Gal-(1->3)-beta-D-GlcNAc derivative + UDP + H(+)
Rhea reaction RHEA:84499

Participants:
- an alpha-L-Fuc-(1->2)-beta-D-Gal-(1->3)-beta-D-GlcNAc derivative [α-L-fucosyl-(1→2)-β-D-galactosyl-(1→3)-N-acetyl-β-D-glucosaminide]: CHEBI:133509; formula C20H34NO15R, charge 0; SMILES *O[C@@H]1O[C@H](CO)[C@@H](O)[C@H](O[C@@H]2O[C@H](CO)[C@H](O)[C@H](O)[C@H]2O[C@@H]2O[C@@H](C)[C@@H](O)[C@@H](O)[C@@H]2O)[C@H]1NC(C)=O
- UDP-N-acetyl-alpha-D-galactosamine [UDP-N-acetyl-α-D-galactosamine(2−)]: CHEBI:67138; formula C17H25N3O17P2, charge -2; SMILES CC(=O)N[C@H]1[C@@H](OP(=O)([O-])OP(=O)([O-])OC[C@H]2O[C@@H](n3ccc(=O)[nH]c3=O)[C@H](O)[C@@H]2O)O[C@H](CO)[C@H](O)[C@@H]1O
- an alpha-D-GalNAc-(1->3)-[alpha-L-Fuc-(1->2)]-beta-D-Gal-(1->3)-beta-D-GlcNAc derivative [α-D-GalNAc-(1→3)-[α-L-Fuc-(1→2)]-β-D-Gal-(1→3)-β-D-GlcNAc]: CHEBI:233961; formula C28H47N2O20R, charge 0; SMILES *O[C@@H]1O[C@H](CO)[C@@H](O)[C@H](O[C@@H]2O[C@H](CO)[C@H](O)[C@H](O[C@H]3O[C@H](CO)[C@H](O)[C@H](O)[C@H]3NC(C)=O)[C@H]2O[C@@H]2O[C@@H](C)[C@@H](O)[C@@H](O)[C@@H]2O)[C@H]1NC(C)=O
- UDP [UDP(3−)]: CHEBI:58223; formula C9H11N2O12P2, charge -3; SMILES O=c1ccn([C@@H]2O[C@H](COP(=O)([O-])OP(=O)([O-])[O-])[C@@H](O)[C@H]2O)c(=O)[nH]1
- H(+) [hydron]: CHEBI:15378; formula H, charge 1; SMILES [H+]
Reaction SMILES (left to right): *O[C@@H]1O[C@H](CO)[C@@H](O)[C@H](O[C@@H]2O[C@H](CO)[C@H](O)[C@H](O)[C@H]2O[C@@H]2O[C@@H](C)[C@@H](O)[C@@H](O)[C@@H]2O)[C@H]1NC(C)=O.CC(=O)N[C@H]1[C@@H](OP(=O)([O-])OP(=O)([O-])OC[C@H]2O[C@@H](N3C=CC(=O)NC3=O)[C@H](O)[C@@H]2O)O[C@H](CO)[C@H](O)[C@@H]1O>>*O[C@@H]1O[C@H](CO)[C@@H](O)[C@H](O[C@@H]2O[C@H](CO)[C@H](O)[C@H](O[C@H]3O[C@H](CO)[C@H](O)[C@H](O)[C@H]3NC(C)=O)[C@H]2O[C@@H]2O[C@@H](C)[C@@H](O)[C@@H](O)[C@@H]2O)[C@H]1NC(C)=O.O=C1C=CN([C@@H]2O[C@H](COP(=O)([O-])OP(=O)([O-])[O-])[C@@H](O)[C@H]2O)C(=O)N1.[H+]
Status: approved, chemically balanced.
Gene Ontology function: GO:0004380 glycoprotein-fucosylgalactoside alpha-N-acetylgalactosaminyltransferase activity
Cross-references: MetaCyc RXN-18242
Comment: Citation (not indexed by PubMed): DOI: 10.1021/acscatal.6b02755 J Ye, X Liu, P Peng, W Yi, X Chen, F Wang, H Cao (2016) Diversity-oriented enzymatic modular assembly of ABO histo-blood group antigens. ACS Catalysis, 6, 12, 8140-8144
Specific form of: an alpha-L-fucosyl-(1->2)-beta-D-galactosyl derivative + UDP-N-acetyl-alpha-D-galactosamine = an N-acetyl-alpha-D-galactosaminyl-(1->3)-[alpha-L-fucosyl-(1->2)]-beta-D-galactosyl derivative + UDP + H(+) (RHEA:19021)

Enzymes curated in Swiss-Prot (1 proteins, 1 organisms):
- Homo sapiens (Human): ABO, Histo-blood group ABO system transferase (P16442; physiological direction left-to-right; experimental; PMID:16326711)

Literature: PMID:18842049, PMID:16326711
